# Lbx1 (ladybird homeobox 1)

Organism: Mus musculus
Source: TRRUST v2
Content: regulatory links found by sentence-based text mining and checked by hand

Activated targets (1):
- Lmx1a (LIM homeobox transcription factor 1 alpha): PMID 12358782

Repressed targets (1):
- Pax3 (paired box 3): PMID 12358782

Targets, direction not stated (1):
- Satb2 (special AT-rich sequence binding protein 2): PMID 15733084
